H2B (histone H2B family)
Signalling relations curated in SPIKE. Organism: Homo sapiens.
Histones are basic nuclear proteins that are responsible for the nucleosome structure of the chromosomal fiber in eukaryotes. Nucleosomes consist of approximately 146 bp of DNA wrapped around a histone octamer composed of pairs of each of the four core histones (H2A, H2B, H3, and H4). 

- Family with members: H2BC26, H2BC14, H2BC1, H2BC4, H2BC5, H2BC6, H2BC7, H2BC8, H2BC9, H2BC10, H2BC11, H2BC12, H2BC13, H2BC15, H2BC21, H2BC20P, H2BC19P, H2BC18
- Member of: Histone-Core (complex)
- Upstream: POU2F1 activates (+) H2B by transcription regulation, acting on H2BC11 [Zheng 2003, PMID 12887926]
- Upstream: HDAC2 inhibits (-) H2B by deacetylation, acting on H2BC11 [Wyrick 2009, PMID 18675384]
- Upstream: MST1 inhibits (-) H2B by phosphorylation, acting on H2BC11 [Wyrick 2009, PMID 18675384]
- Upstream: STAGA inhibits (-) H2B by deubiqitination, acting on H2BC11 [Zhang 2008, PMID 18206973]
- Upstream: EP300 activates (+) H2B by acetylation, acting on H2BC11 [Berndsen 2008, PMID 19056256]
- Upstream: DYRK2 activates (+) H2B by phosphorylation, acting on H2BC11 [Becker 1998, PMID 9748265]
- Upstream: RNF20-RNF40 activates (+) H2B by ubiquitination, acting on H2BC11 [Fleming 2008, PMID 18614047]
- Upstream: PARP1 activates (+) H2B, acting on H2BC11 [Althaus 1992, PMID 1429884]
- Upstream: RNF8 activates (+) H2B by ubiquitination, acting on H2BC11 [Wu 2009, PMID 19015238]
- Upstream: USP22 activates (+) H2B by deubiqitination, acting on H2BC11 [Zhang 2008, PMID 18206973]
- Upstream: GAPDH activates (+) H2B by transcription regulation [Zheng 2003, PMID 12887926]
- Upstream: BRCC3 inhibits (-) H2B by deubiqitination, acting on H2BC11 [Shao 2009, PMID 19202061]
- Downstream: H2B activates (+) UIMC1 by physical interaction [Wu 2009, PMID 19015238]
- Interacts with: SETD1-COMPASS [PMID 20523115]; FACT complex (IP) [PMID 19277046]